PTM of PGK1, including acetylation, phosphorylation, ubiquitination and O-GlcNAcylation
Regulation of phosphoglycerate kinase 1 and its critical role in cancer. Kexin Zhang, et al. Cell Commun Signal. 2023;21(5):240. PMC10506215, F3

PTM of PGK1, including acetylation, phosphorylation, ubiquitination and O-GlcNAcylation. A Under insulin stimulation, PI3K/AKT/mTOR pathway regulates the phosphorylation of HDAC3 Ser424, enhances the interaction between HDAC3 and PGK1, leads to the deacetylation of PGK1 K220, and stimulates the activity/function of PGK1. B Glutamine deprivation and hypoxia lead to inhibition of mTOR-mediated phosphorylation of NAA10/ARD1 S228, leading to PGK1 K388 acetylation and Beclin1 S30 phosphorylation, which activates the autophagosome to form the required complex. C Polarized M2 macrophages secrete IL-6 to increase PDPK1-dependent PGK1 phosphorylation at T243 in GBM cells. D The phosphorylation of PGK1 at serine 203 (S203) correlates with the promotion of the Warburg effect, hypoxia, expression of oncogenic genes, and cancer development. E FOXO3A/LINC00926/PGK1 axis regulates breast cancer glycolysis, tumor growth, and lung metastasis both in vitro and in vivo. F SNHG26 binds to PGK1 protein, inhibits its ubiquitination and activates the Akt/mTOR signaling pathway. G NRSN2-AS1, transcribed by SOX2, exerts its tumor promoting activity by binding to PGK1. H PGK1 is dynamically modified reversely by O-GlcNAc at the threonine 255 (T255) site, enhancing PGK1 activity while inducing PGK1 translocation to mitochondria. Ac, acetylation; P, phosphorylation; Ub, ubiquitination; G, O-GlcNAcylation

Candidate Homo sapiens genes, from OCR of the figure and alias matching: PGK1, MTOR, HDAC3, SNHG26
